(R)-pantothenate biosynthesis in Nitratiruptor sp. (strain SB155-2)

Class: Cofactor biosynthesis

Sub-pathway: (R)-pantoate from 3-methyl-2-oxobutanoate
Step 1 of 2: 3-methyl-2-oxobutanoate hydroxymethyltransferase, gene panB (NIS_0373), UniProt A6Q1X8, EC 2.1.2.11
  (6R)-5,10-methylene-5,6,7,8-tetrahydrofolate + 3-methyl-2-oxobutanoate + H2O = 2-dehydropantoate + (6S)-5,6,7,8-tetrahydrofolate [RHEA:11824]
  Cofactors: Mg(2+)
  Location: Cytoplasm
  Evidence for the pathway: by sequence model

Sub-pathway: (R)-pantothenate from (R)-pantoate and beta-alanine
Step 1 of 1: Pantothenate synthetase, gene panC (NIS_1533), UniProt A6Q581, EC 6.3.2.1
  (R)-pantoate + beta-alanine + ATP = (R)-pantothenate + AMP + diphosphate + H(+) [RHEA:10912]
  Location: Cytoplasm
  Function: Catalyzes the condensation of pantoate with beta-alanine in an ATP-dependent reaction via a pantoyl-adenylate intermediate.
  Evidence for the pathway: by sequence model
